# References for The Outer Membrane Protein Insertion Porin (Bam Complex) (OmpIP) Family (TC 1.B.33)

Aoki, S.K., J.C. Malinverni, K. Jacoby, B. Thomas, R. Pamma, B.N. Trinh, S. Remers, J. Webb, B.A. Braaten, T.J. Silhavy, and D.A. Low. (2008). Contact-dependent growth inhibition requires the essential outer membrane protein BamA (YaeT) as the receptor and the inner membrane transport protein AcrB. Mol. Microbiol. 70: 323-340.
Arnold T., Zeth K. and Linke D. (2010). Omp85 from the thermophilic cyanobacterium Thermosynechococcus elongatus differs from proteobacterial Omp85 in structure and domain composition. J Biol Chem. 285(23):18003-15.
Babu, M., C. Bundalovic-Torma, C. Calmettes, S. Phanse, Q. Zhang, Y. Jiang, Z. Minic, S. Kim, J. Mehla, A. Gagarinova, I. Rodionova, A. Kumar, H. Guo, O. Kagan, O. Pogoutse, H. Aoki, V. Deineko, J.H. Caufield, E. Holtzapple, Z. Zhang, A. Vastermark, Y. Pandya, C.C. Lai, M. El Bakkouri, Y. Hooda, M. Shah, D. Burnside, M. Hooshyar, J. Vlasblom, S.V. Rajagopala, A. Golshani, S. Wuchty, J. F Greenblatt, M. Saier, P. Uetz, T. F Moraes, J. Parkinson, and A. Emili. (2018). Global landscape of cell envelope protein complexes in Escherichia coli. Nat Biotechnol 36: 103-112.
Bakelar, J., S.K. Buchanan, and N. Noinaj. (2016). The structure of the β-barrel assembly machinery complex. Science 351: 180-186.
Becker, T., L.S. Wenz, V. Krüger, W. Lehmann, J.M. Müller, L. Goroncy, N. Zufall, T. Lithgow, B. Guiard, A. Chacinska, R. Wagner, C. Meisinger, and N. Pfanner. (2011). The mitochondrial import protein Mim1 promotes biogenesis of multispanning outer membrane proteins. J. Cell Biol. 194: 387-395.
Becker, T., S. Pfannschmidt, B. Guiard, D. Stojanovski, D. Milenkovic, S. Kutik, N. Pfanner, C. Meisinger, and N. Wiedemann. (2008). Biogenesis of the mitochondrial TOM complex: Mim1 promotes insertion and assembly of signal-anchored receptors. J. Biol. Chem. 283: 120-127.
Bredemeier, R., T. Schlegel, F. Ertel, A. Vojta, L. Borissenko, M.T. Bohnsack, M. Groll, A. von Haeseler, and E. Schleiff. (2007). Functional and phylogenetic properties of the pore-forming β-barrel transporters of the Omp85 family. J. Biol. Chem. 282: 1882-1890.
Charlson E.S., J.N. Werner, R. Misra. (2006). Differential effects of yfgL mutation on Escherichia coli outer membrane proteins and lipopolysaccharide. J Bacteriol. 188: 7186-7194.
Checchetto, V. and I. Szabo. (2018). Novel Channels of the Outer Membrane of Mitochondria: Recent Discoveries Change Our View. Bioessays 40: e1700232.
Consoli, E., J. Luirink, and T. den Blaauwen. (2021). The Outer Membrane β-Barrel Assembly Machinery (BAM) Crosstalks with the Divisome. Int J Mol Sci 22:.
Day, P.M., K. Inoue, and S.M. Theg. (2019). Chloroplast Outer Membrane β-Barrel Proteins Use Components of the General Import Apparatus. Plant Cell 31: 1845-1855.
Diederichs, K.A., X. Ni, S.E. Rollauer, I. Botos, X. Tan, M.S. King, E.R.S. Kunji, J. Jiang, and S.K. Buchanan. (2020). Structural insight into mitochondrial β-barrel outer membrane protein biogenesis. Nat Commun 11: 3290.
Doan, K.N., A. Grevel, C.U. Mårtensson, L. Ellenrieder, N. Thornton, L.S. Wenz, &.#.3.2.1.;. Opaliński, B. Guiard, N. Pfanner, and T. Becker. (2020). The Mitochondrial Import Complex MIM Functions as Main Translocase for α-Helical Outer Membrane Proteins. Cell Rep 31: 107567.
Doerrler, W.T. and Raetz, C.R. (2005). Loss of outer membrane proteins without inhibition of lipid export in an Escherichia coli YaeT mutant. J. Biol. Chem. 280: 27679-27687.
Dunstan RA., Hay ID., Wilksch JJ., Schittenhelm RB., Purcell AW., Clark J., Costin A., Ramm G., Strugnell RA. and Lithgow T. (2015). Assembly of the secretion pores GspD, Wza and CsgG into bacterial outer membranes does not require the Omp85 proteins BamA or TamA. Mol Microbiol. 97(4):616-29.
Endow, J.K., A.G. Rocha, A.J. Baldwin, R.L. Roston, T. Yamaguchi, H. Kamikubo, and K. Inoue. (2016). Polyglycine Acts as a Rejection Signal for Protein Transport at the Chloroplast Envelope. PLoS One 11: e0167802.
Ertel, F., O. Mirus, R. Bredemeier, S. Moslavac, T. Becker, and E. Schleiff. (2005). The evolutionarily related β-barrel polypeptide transporters from Pisum sativum and Nostoc PCC7120 contain two distinct functional domains. J. Biol. Chem. 280: 28281-28289.
Estrada Mallarino, L., E. Fan, M. Odermatt, M. Müller, M. Lin, J. Liang, M. Heinzelmann, F. Fritsche, H.J. Apell, and W. Welte. (2015). TtOmp85, a β-Barrel Assembly Protein, Functions by Barrel Augmentation. Biochemistry 54: 844-852.
Fuangthong, M., R. Sallabhan, S. Atichartpongkul, N. Rangkadilok, R. Sriprang, J. Satayavivad, and S. Mongkolsuk. (2008). The omlA gene is involved in multidrug resistance and its expression is inhibited by coumarins in Xanthomonas campestris pv. phaseoli. Arch. Microbiol. 189: 211-218.
Gatzeva-Topalova, P.Z., T.A. Walton, and M.C. Sousa. (2008). Crystal structure of YaeT: conformational flexibility and substrate recognition. Structure 16: 1873-1881.
Genevrois, S., L. Steeghs, P. Roholl, J.J. Letesson, and P. van der Ley. (2003). The Omp85 protein of Neisseria meningitidis is required for lipid export to the outer membrane. EMBO J. 22: 1780-1789.
Gentle I.E., L. Burri, T. Lithgow. (2005). Molecular architecture and function of the Omp85 family of proteins. Mol. Microbiol. 58: 1216-1225.
Goh, K.J., C.J. Stubenrauch, and T. Lithgow. (2024). The TAM, a Translocation and Assembly Module for protein assembly and potential conduit for phospholipid transfer. EMBO Rep 25: 1711-1720.
Gruss, F., F. Zähringer, R.P. Jakob, B.M. Burmann, S. Hiller, and T. Maier. (2013). The structural basis of autotransporter translocation by TamA. Nat Struct Mol Biol 20: 1318-1320.
Guerin J., Saint N., Baud C., Meli AC., Etienne E., Locht C., Vezin H. and Jacob-Dubuisson F. (2015). Dynamic interplay of membrane-proximal POTRA domain and conserved loop L6 in Omp85 transporter FhaC. Mol Microbiol. 98(3):490-501.
Hagan, C.L. and D. Kahne. (2011). The reconstituted Escherichia coli Bam complex catalyzes multiple rounds of β-barrel assembly. Biochemistry 50: 7444-7446.
Hagan, C.L., S. Kim, and D. Kahne. (2010). Reconstitution of outer membrane protein assembly from purified components. Science 328: 890-892.
Heinz, E., J. Selkrig, M.J. Belousoff, and T. Lithgow. (2015). Evolution of the Translocation and Assembly Module (TAM). Genome Biol Evol 7: 1628-1643.
Höhr, A.I.C., C. Lindau, C. Wirth, J. Qiu, D.A. Stroud, S. Kutik, B. Guiard, C. Hunte, T. Becker, N. Pfanner, and N. Wiedemann. (2018). Membrane protein insertion through a mitochondrial β-barrel gate. Science 359:.
Kim, S., J.C. Malinverni, P. Sliz, T.J. Silhavy, S.C. Harrison, and D. Kahne. (2007). Structure and function of an essential component of the outer membrane protein assembly machine. Science. 317: 961-964.
Klein, A., L. Israel, S.W. Lackey, F.E. Nargang, A. Imhof, W. Baumeister, W. Neupert, and D.R. Thomas. (2012). Characterization of the insertase for β-barrel proteins of the outer mitochondrial membrane. J. Cell Biol. 199: 599-611.
Knowles, T.J., M. Jeeves, S. Bobat, F. Dancea, D. McClelland, T. Palmer, M. Overduin, and I.R. Henderson. (2008). Fold and function of polypeptide transport-associated domains responsible for delivering unfolded proteins to membranes. Mol. Microbiol. 68: 1216-1227.
Koenig, P., O. Mirus, R. Haarmann, M.S. Sommer, I. Sinning, E. Schleiff, and I. Tews. (2010). Conserved properties of polypeptide transport-associated (POTRA) domains derived from cyanobacterial Omp85. J. Biol. Chem. 285: 18016-18024.
Konovalova, A., D.E. Kahne, and T.J. Silhavy. (2017). Outer Membrane Biogenesis. Annu. Rev. Microbiol. 71: 539-556.
Kozjak, V., N. Wiedemann, D. Milenkovic, C. Lohaus, H.E. Meyer, B. Guiard, C. Meisinger, and N. Pfanner. (2003). An essential role of Sam50 in the protein sorting and assembly machinery of the mitochondrial outer membrane. J. Biol. Chem. 278: 48520-48523.
Krüger, V., T. Becker, L. Becker, M. Montilla-Martinez, L. Ellenrieder, F.N. Vögtle, H.E. Meyer, M.T. Ryan, N. Wiedemann, B. Warscheid, N. Pfanner, R. Wagner, and C. Meisinger. (2017). Identification of new channels by systematic analysis of the mitochondrial outer membrane. J. Cell Biol. 216: 3485-3495.
Lee, K.J., J.S. Moon, N.Y. Kim, and J.S. Ko. (2022). Effects of PNPLA3, TM6SF2 and SAMM50 on the development and severity of non-alcoholic fatty liver disease in children. Pediatr Obes 17: e12852.
Lee, M.K., S. Hyeon, and J.H. Ahn. (2020). Loss of VCP/p97 induced by the human cytomegalovirus transmembrane protein pUL50 and its regulation by a small isoform of pUL50. J. Virol. [Epub: Ahead of Print]
Leo, J.C., P. Oberhettinger, and D. Linke. (2015). Assessing the Outer Membrane Insertion and Folding of Multimeric Transmembrane β-Barrel Proteins. Methods Mol Biol 1329: 157-167.
Makki, A., P. Rada, V. Žárský, S. Kereïche, L. Kováčik, M. Novotný, T. Jores, D. Rapaport, and J. Tachezy. (2019). Triplet-pore structure of a highly divergent TOM complex of hydrogenosomes in Trichomonas vaginalis. PLoS Biol 17: e3000098.
Malinverni, J.C., J. Werner, S. Kim, J.G. Sklar, D. Kahne, R. Misra, and T.J. Silhavy. (2006). YfiO stabilizes the YaeT complex and is essential for outer membrane protein assembly in Escherichia coli. Mol. Microbiol. 61: 151-164.
Milenkovic, D., V. Kozjak, N. Wiedemann, C. Lohaus, H.E. Meyer, B. Guiard, N. Pfanner, and C. Meisinger. (2004). Sam35 of the mitochondrial protein sorting and assembly machinery is a peripheral outer membrane protein essential for cell viability. J. Biol. Chem. 279: 22781-22785.
Missiakas, D., J.M. Betton, and S. Raina. (1996). New components of protein folding in extracytoplasmic compartments of Escherichia coli, SurA, FkpA and Skp/OmpH. Mol. Microbiol. 21: 871-886.
Nesper, J., A. Brosig, P. Ringler, G.J. Patel, S.A. Müller, J.H. Kleinschmidt, W. Boos, K. Diederichs, and W. Welte. (2008). Omp85(Tt) from Thermus thermophilus HB27: an ancestral type of the Omp85 protein family. J. Bacteriol. 190: 4568-4575.
Noinaj, N., A.J. Kuszak, J.C. Gumbart, P. Lukacik, H. Chang, N.C. Easley, T. Lithgow, and S.K. Buchanan. (2013). Structural insight into the biogenesis of β-barrel membrane proteins. Nature 501: 385-390.
Paschen, S.A., W. Neupert, and D. Rapaport. (2005). Biogenesis of β-barrel membrane proteins of mitochondria. TRENDS in Biochem. Sci. 30(10):575-582.
Patel, R., S.C. Hsu, J. Bédard, K. Inoue, and P. Jarvis. (2008). The Omp85-related chloroplast outer envelope protein OEP80 is essential for viability in Arabidopsis. Plant Physiol. 148: 235-245.
Renault, M., M.P. Bos, J. Tommassen, and M. Baldus. (2011). Solid-state NMR on a large multidomain integral membrane protein: the outer membrane protein assembly factor BamA. J. Am. Chem. Soc. 133: 4175-4177.
Ritzmann, N., S. Manioglu, S. Hiller, and D.J. Müller. (2021). Monitoring the antibiotic darobactin modulating the β-barrel assembly factor BamA. Structure. [Epub: Ahead of Print]
Ryan, K.R., J.A. Taylor, and L.M. Bowers. (2010). The BAM complex subunit BamE (SmpA) is required for membrane integrity, stalk growth and normal levels of outer membrane β-barrel proteins in Caulobacter crescentus. Microbiology 156: 742-756.
Schiffrin, B., A.N. Calabrese, A.J. Higgins, J.R. Humes, A.E. Ashcroft, A.C. Kalli, D.J. Brockwell, and S.E. Radford. (2017). Effects of Periplasmic Chaperones and Membrane Thickness on BamA-Catalyzed Outer-Membrane Protein Folding. J. Mol. Biol. [Epub: Ahead of Print]
Selkrig, J., K. Mosbahi, C.T. Webb, M.J. Belousoff, A.J. Perry, T.J. Wells, F. Morris, D.L. Leyton, M. Totsika, M.D. Phan, N. Celik, M. Kelly, C. Oates, E.L. Hartland, R.M. Robins-Browne, S.H. Ramarathinam, A.W. Purcell, M.A. Schembri, R.A. Strugnell, I.R. Henderson, D. Walker, and T. Lithgow. (2012). Discovery of an archetypal protein transport system in bacterial outer membranes. Nat Struct Mol Biol 19: 506-10, S1.
Sinnige, T., M. Weingarth, M. Renault, L. Baker, J. Tommassen, and M. Baldus. (2014). Solid-state NMR studies of full-length BamA in lipid bilayers suggest limited overall POTRA mobility. J. Mol. Biol. 426: 2009-2021.
Sklar, J.G., T. Wu, L.S. Gronenberg, J.C. Malinverni, D. Kahne, and T.J. Silhavy. (2007). Lipoprotein SmpA is a component of the YaeT complex that assembles outer membrane proteins in Escherichia coli. Proc. Natl. Acad. Sci. USA 104: 6400-6405.
Smith, D.L., C.E. James, M.J. Sergeant, Y. Yaxian, J.R. Saunders, A.J. McCarthy, and H.E. Allison. (2007). Short-tailed stx phages exploit the conserved YaeT protein to disseminate Shiga toxin genes among enterobacteria. J. Bacteriol. 189: 7223-7233.
Stojanovski, D., B. Guiard, V. Kozjak-Pavlovic, N. Pfanner, and C. Meisinger. (2007). Alternative function for the mitochondrial SAM complex in biogenesis of α-helical TOM proteins. J. Cell Biol. 179: 881-893.
Tommassen, J. (2010). Assembly of outer-membrane proteins in bacteria and mitochondria. Microbiology 156: 2587-2596.
Vanini, M.M., C.E. Benedetti, A. Spisni, and T.A. Pertinhez. (2006). NMR assignment of the outer membrane lipoprotein (OmlA) from Xanthomonas axonopodis pv citri. J Biomol NMR 36Suppl1: 34.
Voulhoux, R. and J. Tommassen. (2004). Omp85, an evolutionarily conserved bacterial protein involved in outer-membrane-protein assembly. Res. Microbiol. 155: 129-135.
Voulhoux, R., M.P. Bos, J. Geurtsen, M. Mols, and J. Tommassen. (2003). Role of a highly conserved bacterial protein in outer membrane protein assembly. Science 299: 262-265.
Vuong, Phu., D. Bennion, J. Mantei, D. Frost, and R. Misra. (2008). Analysis of YfgL and YaeT Interactions through Bioinformatics, Mutagenesis, and Biochemistry. J. of Bacteriology 190: 1507-1517.
Walther, D.M., D. Papic, M.P. Bos, J. Tommassen, and D. Rapaport. (2009). Signals in bacterial β-barrel proteins are functional in eukaryotic cells for targeting to and assembly in mitochondria. Proc. Natl. Acad. Sci. USA 106: 2531-2536.
Warner, L.R., P.Z. Gatzeva-Topalova, P.A. Doerner, A. Pardi, and M.C. Sousa. (2017). Flexibility in the Periplasmic Domain of BamA Is Important for Function. Structure 25: 94-106.
Wiedemann, N., V. Kozjak, A. Chacinska, B. Schönfisch, S. Rospert, M.T. Ryan, N. Pfanner, and C. Meisinger. (2003). Machinery for protein sorting and assembly in the mitochondrial outer membrane. Nature 424: 565-571.
Wu, T., J. Malinverni, N. Ruiz, S. Kim, T.J. Silhavy, and D. Kahne. (2005). Identification of a multicomponent complex required for outer membrane biogenesis in Escherichia coli. Cell 121: 235-245.
Yamano, K., S. Tanaka-Yamano, and T. Endo. (2010). Tom7 regulates Mdm10-mediated assembly of the mitochondrial import channel protein Tom40. J. Biol. Chem. 285: 41222-41231.
Zhang, H., Z.Q. Gao, H.F. Hou, J.H. Xu, L.F. Li, X.D. Su, and Y.H. Dong. (2011). High-resolution structure of a new crystal form of BamA POTRA4-5 from Escherichia coli. Acta Crystallogr Sect F Struct Biol Cryst Commun 67: 734-738.